PLCZ1 (Homo sapiens): relations recorded in HumanCyc
Pathway Commons derived these pairs by rule from the database's reactions. Any PMIDs belong to those reactions, and may not test the pair.

PLCZ1 catalyses a step that follows the step catalysed by TPTE2.
PLCZ1 catalyses a step that precedes the step catalysed by AGK; CEPT1 [PMID 1644792, 2167438, 7607669, 7612006, 7633416, 7789993 and 17 more]; DAGLA [PMID 1333955, 1644792, 2550068, 2841328, 7890667, 8407970 and 15 more]; DAGLB [PMID 1333955, 1644792, 2550068, 2841328, 7890667, 8407970 and 15 more]; DGAT1 [PMID 1644792, 2167438, 7607669, 7612006, 7633416, 7789993 and 17 more]; DGAT2 [PMID 1644792, 2167438, 7607669, 7612006, 7633416, 7789993 and 17 more]; DGKA [PMID 1333955, 1644792, 2167438, 2175712, 2550068, 2841328 and 32 more]; DGKB [PMID 1333955, 1644792, 2167438, 2175712, 2550068, 2841328 and 32 more]; DGKD [PMID 1333955, 1644792, 2167438, 2175712, 2550068, 2841328 and 32 more]; DGKE [PMID 1333955, 1644792, 2175712, 2550068, 2841328, 7890667 and 16 more]; DGKG [PMID 1333955, 1644792, 2167438, 2175712, 2550068, 2841328 and 32 more]; DGKH [PMID 1333955, 1644792, 2167438, 2175712, 2550068, 2841328 and 32 more]; DGKI [PMID 1333955, 1644792, 2167438, 2175712, 2550068, 2841328 and 32 more]; DGKK [PMID 1333955, 1644792, 2175712, 2550068, 2841328, 7890667 and 16 more]; DGKQ [PMID 1333955, 1644792, 2167438, 2175712, 2550068, 2841328 and 32 more]; DGKZ [PMID 1333955, 1644792, 2167438, 2175712, 2550068, 2841328 and 32 more]; INPP5F; LIPE [PMID 8812477]; MOGAT1; MOGAT3; SELENOI [PMID 1644792, 2167438, 7607669, 7612006, 7633416, 7789993 and 17 more].